PyrR regulon
Streptococcus sanguinis SK36, RegPrecise 3

Biological process: Pyrimidine metabolism
Effector: PyrR
Regulator family: RF00515
Regulog: PyrR - Streptococcaceae
Regulator type: RNA regulatory element
Size: 9 genes in 3 operons
Method: comparative genomics reconstruction; positions are relative to the first gene's start codon

Regulated operons:
- pyrF-pyrE. Element: TACAACCTTTAAAGA... at -195 (score 55.1). Genes: pyrF (SSA_1241): Orotidine 5'-phosphate decarboxylase (EC 4.1.1.23); pyrE (SSA_1240): Orotate phosphoribosyltransferase (EC 2.4.2.10).
- pyrK-pyrD. Element: TTTAACCTTTAATCA... at -125 (score 53.8). Genes: pyrK (SSA_1243): Dihydroorotate dehydrogenase electron transfer subunit (EC 1.3.3.1); pyrD (SSA_1242): Dihydroorotate dehydrogenase, catalytic subunit (EC 1.3.3.1).
- pyrR-pyrP-pyrB-carA-carB. Element: ATAATCCTTTAATTC... at -155 (score 53.4). Genes: pyrR (SSA_1345): Uracil phosphoribosyltransferase (EC 2.4.2.9) / Pyrimidine operon regulatory protein PyrR; pyrP (SSA_1344): Xanthine/uracil permease; pyrB (SSA_1343): Aspartate carbamoyltransferase (EC 2.1.3.2); carA (SSA_1342): Carbamoyl-phosphate synthase small chain (EC 6.3.5.5); carB (SSA_1341): Carbamoyl-phosphate synthase large chain (EC 6.3.5.5).
